Type: synthetic organic

Targets:
MAPK activated protein kinase 2 [MAPKAPK2] (inhibitor, inhibition; pKi 8.5; human; PMID 20237073)
MAPK activated protein kinase 2 [MAPKAPK2] (inhibitor, inhibition; pIC50 8.3; human; PMID 20237073)

Ligand: PF-3644022